Parl (MGI:MGI:1277152)
Organism: Mus musculus
Type: Gene Ontology causal activity model

Other statements:
- Parl (located in mitochondrion) [high throughput direct assay: PMID 18614015]